RHEA:44472: 1-O-alkylglycerol + a 1,2-diacyl-sn-glycero-3-phosphocholine = 1-O-alkyl-3-acylglycerol + a monoacyl-sn-glycero-3-phosphocholine

Left side:
- 1-O-alkylglycerol [1(3)-O-alkylglycerol]: CHEBI:77997; formula C3H7O3R, charge 0; SMILES *OCC(O)CO
- a 1,2-diacyl-sn-glycero-3-phosphocholine [1,2-diacyl-sn-glycero-3-phosphocholine]: CHEBI:57643; formula C10H18NO8PR2, charge 0; SMILES [1*]C(=O)OC[C@H](COP(=O)([O-])OCC[N+](C)(C)C)OC([2*])=O
Right side:
- 1-O-alkyl-3-acylglycerol [1-alkyl-3-acylglycerol]: CHEBI:76225; formula C4H6O4R2, charge 0; SMILES *OCC(O)COC(*)=O
- a monoacyl-sn-glycero-3-phosphocholine [acyl-sn-glycero-3-phosphocholine]: CHEBI:84465; formula C9H19NO7PR, charge 0; SMILES *OC[C@H](COP(=O)([O-])OCC[N+](C)(C)C)O*
Reaction SMILES (left to right): *OCC(O)CO.[1*]C(=O)OC[C@]([H])(COP(=O)([O-])OCC[N+](C)(C)C)OC([2*])=O>>*OCC(O)COC(*)=O.*OC[C@H](COP(=O)([O-])OCC[N+](C)(C)C)O*
Status: approved, chemically balanced.
General form of 3 reaction(s):
- 1-O-hexadecylglycerol + 1,2-di-(9Z-octadecenoyl)-sn-glycero-3-phosphocholine = 1-O-hexadecyl-3-(9Z)-octadecenoylglycerol + (9Z-octadecenoyl)-sn-glycero-3-phosphocholine (RHEA:38711)
- 1-O-alkylglycerol + a 1,2-diacyl-sn-glycero-3-phosphocholine = 1-O-alkyl-3-acylglycerol + a 1-acyl-sn-glycero-3-phosphocholine (RHEA:78039)
- 1-O-alkylglycerol + a 1,2-diacyl-sn-glycero-3-phosphocholine = 1-O-alkyl-3-acylglycerol + a 2-acyl-sn-glycero-3-phosphocholine (RHEA:78043)

Literature: PMID:16837646, PMID:17626977
